# C8x-C8y:*-C8y:C8x+C8y-C8x+C8y; C8x-C8y:*-C8y:C8y+C8y-C8y+C8y
KEGG reaction class RC02197 (atom-type changes at the reaction centre, the different atoms and the matched atoms)

## Substrate-product pairs
- (S)-Reticuline / (S)-Isoboldine

## Reactions
- (S)-Reticuline <=> (S)-Isoboldine (R08460)

## Pathways
- Isoquinoline alkaloid biosynthesis (rn00950)
